Automatic matches of the figure's words to Homo sapiens gene names (unchecked): LRP6, LRP5, APC, GSK3B, CTNNB1

Caption: Overview of WNT/β-catenin signalling. Without WNT signalling (“WNT OFF”), the destruction complex phosphorylates cytosolic β-catenin, and phosphorylated β-catenin is recognized and degraded by the proteasomes. With active WNT signalling (“WNT ON”), the function of the “destruction complex” is inhibited to phosphorylate cytosolic β-catenin. Then unphosphorylated β-catenin accumulates in the cytosol, translocates into the nucleus, and activates WNT target gene expression, such as the targets of the T-cell factor and lymphoid enhancer factor-1 (TCF/LEF1) family of transcription factors.
Paper: Mechanism of combined use of vitamin D and puerarin in anti-hepatic fibrosis by regulating the Wnt/β-catenin signalling pathway. Gan-Rong Huang, et al. World J Gastroenterol. 2018 Sep 28;24(36):4178-4185. PMC6158481, F4
Pathway figure: WNT/Beta-catenin signalling
